Bundle sheath, leaf
Fragaria vesca, GreenCells

Tissue: leaf

Published markers (4):
- LOC101297249 (protein EXORDIUM-like):  -
- LOC101297541 (protein EXORDIUM-like):  -
- LOC101298424 (protein EXORDIUM-like 2):  -
- LOC101309947 (protein YLS9):  -
